# NR1I2-RXRA complex

Organism: Homo sapiens
Source: CORUM
Cell line: in vitro
Purification: electrophoretic mobility shift assay
Reference: PMID 11502872

The cytochrome P450 enzymes (CYPs) 2B and 3A subfamilies are the important enzymes involved in the oxidative metabolism of endogenous and exogenous compounds. Pregnane x receptor (PXR) and constitutive androstane receptor (CAR), which heterodimerize with retinoid x receptor (RXR), are the principal regulators of hepatic CYP3A and CYP2B gene expression, respectively (PMID: 19686701).

Subunits (2):
- NR1I2 (nuclear receptor subfamily 1 group I member 2): Nuclear receptor subfamily 1 group I member 2
- RXRA (retinoid X receptor alpha): Retinoic acid receptor RXR-alpha

Synonyms: PXR-NR2B1 complex
Functions: nucleus; regulation of DNA-templated transcription; cellular response to hormone stimulus; cellular response to retinoic acid
Drugs: Using CHIP analysis with LS180 cells, it was found that bexarotene (LGD1069) reduces receptor occupancy of the NR1I2(PXR)-RXRA complex at the MDR1 promoter (PMID: 18544536). The two rexinoids, bexarotene (LGD1069/Targretin) and LG100268, cause a rapid and sustained decrease in the protein levels of both PXR and RXR.
